KSR1 (kinase suppressor of ras 1)
Homo sapiens, Phospho.ELM

Substrates and sites (1):
- RAF1 (Raf-1 proto-oncogene, serine/threonine kinase): T269 STPNVHMVSTTLPVDSRMIED; PMID 11134016, 7477354
